# (S)-2,3-Epoxysqualene <=> Cucurbitacin E
KEGG reaction R08378

Equation:
(S)-2,3-Epoxysqualene <=> Cucurbitacin E

Compounds:
* (S)-2,3-Epoxysqualene (C01054, C30H50O)
* Cucurbitacin E (C08797, C32H44O8)

Substrate-product pairs:
* (S)-2,3-Epoxysqualene / Cucurbitacin E (RC03124)

Comment:
* multi-step reaction
* incomplete reaction
